# High-throughput cluster 175
Organism: Saccharomyces cerevisiae S288C
Source: YHTP2008, clusters from affinity purification and mass spectrometry

Subunits:
- GDI1
- YPT31
- YPT6